3,6,7,2',4'-pentamethylquercetagetin 3'-O-beta-D-glucoside (cpd33097) in ModelSEED biochemistry

formula C26H30O14, charge 0, mass 566.515; SMILES COc1ccc(-c2oc3cc(OC)c(OC)c(O)c3c(=O)c2OC)c(OC)c1O[C@@H]1O[C@H](CO)[C@@H](O)[C@H](O)[C@H]1O; InChIKey WMFKOOZSWDLSGH-SMEJDQOCSA-N

MetaCyc CPD-14864

Formed in:
- UDP-glucose + 3,6,7,2',4'-pentamethylquercetagetin => UDP + H+ + 3,6,7,2',4'-pentamethylquercetagetin 3'-O-beta-D-glucoside (rxn42985)
- S-Adenosyl-L-methionine + 2'-hydroxy 3,6,7,4'-tetramethylquercetagetin 3'-O-beta-D-glucoside <=> S-Adenosyl-homocysteine + H+ + 3,6,7,2',4'-pentamethylquercetagetin 3'-O-beta-D-glucoside (rxn44690)